Membrane-bound lytic murein transglycosylase D (mltD, b0211, UniProt P0AEZ7)

Organism: Escherichia coli K-12 MG1655
EC: 4.2.2.n1
General function: positive regulation of oxidoreductase activity
Specific function: Murein-degrading enzyme. May play a role in recycling of muropeptides during cell elongation and/or cell division (By similarity).

Gene Ontology
Function: carbon-oxygen lyase activity, acting on polysaccharides; cell outer membrane; cell wall organization; lytic transglycosylase activity; membrane; peptidoglycan metabolic process; plasma membrane; positive regulation of oxidoreductase activity